Reaction: (2E)-geranyl diphosphate (MNXM100) = diphosphate (MNXM11) + beta-thujene (MNXM745403)
Mass and charge balanced.
Compounds:
- (2E)-geranyl diphosphate (MNXM100; chebi:58057), C10H17O7P2, charge -3, SMILES CC(C)=CCC/C(C)=C/COP(=O)([O-])OP(=O)([O-])[O-]
- diphosphate (MNXM11; chebi:33019), HO7P2, charge -3, SMILES [H]OP(=O)([O-])OP(=O)([O-])[O-]
- beta-thujene (MNXM745403; chebi:138047), C10H16, charge 0, SMILES CC1C=CC2(C(C)C)CC12

The same reaction in each source database:
- KEGG: Geranyl diphosphate <=> beta-Thujene + Diphosphate
- MetaCyc: geranyl diphosphate => beta-thujene + diphosphate
- Rhea: (2E)-geranyl diphosphate = beta-thujene + diphosphate
- ModelSEED: Geranyldiphosphate = PPi + H+ + beta-thujene

Names: geranyl-diphosphate diphosphate-lyase (cyclizing, beta-thujene-forming); beta-thujene synthase
EC numbers: 4.2.3.177 (beta-thujene synthase)
Source identifiers: KEGG R11842, MetaCyc RXN-18863, Rhea 54072, ModelSEED rxn40698
MetaNetX MNXR170204
